Cianidanol (cpd03970) in ModelSEED biochemistry

formula C15H14O6, charge 0, mass 290.0; SMILES Oc1cc(O)c2c(c1)O[C@H](c1ccc(O)c(O)c1)[C@@H](O)C2; InChIKey PFTAWBLQPZVEMU-DZGCQCFKSA-N

Synonyms: (+)-(2R,3S)-5,7,3',4'-Tetrahydroxyflavan-3-ol; (+)-3',4',5,7-Tetrahydroxy-2,3-trans-flavan-3-ol; (+)-Catechin; (+)-Catechol; (+)-Cyanidan-3-ol; (+)-catechin; (2R,3S)-catechin; (2R,3S)-(+)-Catechin

KEGG C06562; MetaCyc CPD-1961; ChEBI 15600

Formed in:
- NADPH + H+ + Resivit => H2O + NADP + Cianidanol (rxn04387, EC 1.17.1.3)
Consumed in:
- 2 Cianidanol => 2 H+ + 2,3-trans-proanthocyanidin (rxn23707)
- NADP + Cianidanol => NADPH + Resivit (rxn30794)
- Cianidanol + Afzelechin <=> CPD-1981 (rxn30795)
- 2 NADP + Cianidanol <=> 2 NADPH + 3 H+ + IdB 1027 (rxn35646, EC 1.3.1.77)
- 2 NAD + Cianidanol <=> 2 NADH + 3 H+ + IdB 1027 (rxn35647, EC 1.3.1.77)
- 2 Cianidanol + Acceptor <=> 2,3-trans-proanthocyanidin + Donor-H2 (rxn43901)
- H2O + Cianidanol + Acceptor <=> Donor-H2 + a (2R,3S)-leucocyanidin (rxn57055)